Calculated Gibbs free energy and enthalpy changes (ΔG soln/ΔH soln in kcal/mol) in the N2 reduction pathway (energy not to scale) show a spontaneous reaction sequence
Mechanism
of Dinitrogen Reduction in a Borylene Complex
by Density Functional Theory. Siqi Yu, et al. Inorg Chem. 2026 Jan 08;65(17). PMC13147322, F2

Calculated Gibbs free energy and enthalpy changes (ΔG soln/ΔH soln in kcal/mol) in the N2 reduction pathway (energy not to scale) show a spontaneous reaction sequence. Initial reduction of the radical [(CAAC)­(Dur)­BBr] 1 generates borylene species 2, two of which bind to dinitrogen to yield the dinitrogen bis­(borylene) compound 4. Subsequent reduction and protonation steps yield 11. Addition of concentrated HCl releases NH4Cl and an incompletely characterized boron-containing mixture from 11. Species 8_dimer and 10_dimer (structures in Section 5, Supporting Information) are calculated as K-bridged dimers, in agreement with the experiment. Species highlighted in gray boxes have been isolated experimentally
